GRK3 (G protein-coupled receptor kinase 3)
Homo sapiens, iPTMnet

Substrates (phosphorylation sites) (1):
- BDKRB2 (bradykinin receptor B2): S366 (SIGNOR); S373 (SIGNOR); S375 (SIGNOR); PMID 11517230
